Organism: Homo sapiens
Source: CellChatDB v2

Ligand -> receptor pairs (+ joins subunits):
1. BMP2 -> BMPR1A+ACVR2A (secreted signaling; KEGG: hsa04350; PMID 26893264)
2. BMP2 -> BMPR1A+ACVR2B (secreted signaling; KEGG: hsa04350; PMID 26893264)
3. BMP2 -> BMPR1A+BMPR2 (secreted signaling; KEGG: hsa04350; PMID 26893264)
4. BMP2 -> BMPR1B+ACVR2A (secreted signaling; KEGG: hsa04350; PMID 26893264)
5. BMP2 -> BMPR1B+ACVR2B (secreted signaling; KEGG: hsa04350; PMID 26893264)
6. BMP2 -> BMPR1B+BMPR2 (secreted signaling; KEGG: hsa04350; PMID 26893264)
7. BMP4 -> BMPR1A+ACVR2A (secreted signaling; KEGG: hsa04350; PMID 26893264)
8. BMP4 -> BMPR1A+ACVR2B (secreted signaling; KEGG: hsa04350; PMID 26893264)
9. BMP4 -> BMPR1A+BMPR2 (secreted signaling; KEGG: hsa04350; PMID 26893264)
10. BMP4 -> BMPR1B+ACVR2A (secreted signaling; KEGG: hsa04350; PMID 26893264)
11. BMP4 -> BMPR1B+ACVR2B (secreted signaling; KEGG: hsa04350; PMID 26893264)
12. BMP4 -> BMPR1B+BMPR2 (secreted signaling; KEGG: hsa04350; PMID 26893264)
13. GDF5 -> BMPR1A+ACVR2A (secreted signaling; KEGG: hsa04350; PMID 26893264)
14. GDF5 -> BMPR1A+ACVR2B (secreted signaling; KEGG: hsa04350; PMID 26893264)
15. GDF5 -> BMPR1A+BMPR2 (secreted signaling; KEGG: hsa04350; PMID 26893264)
16. GDF5 -> BMPR1B+ACVR2A (secreted signaling; KEGG: hsa04350; PMID 26893264)
17. GDF5 -> BMPR1B+ACVR2B (secreted signaling; KEGG: hsa04350; PMID 26893264)
18. GDF5 -> BMPR1B+BMPR2 (secreted signaling; KEGG: hsa04350; PMID 26893264)
19. GDF6 -> BMPR1A+ACVR2A (secreted signaling; KEGG: hsa04350; PMID 26893264)
20. GDF6 -> BMPR1A+ACVR2B (secreted signaling; KEGG: hsa04350; PMID 26893264)
21. GDF6 -> BMPR1A+BMPR2 (secreted signaling; KEGG: hsa04350; PMID 26893264)
22. GDF6 -> BMPR1B+ACVR2A (secreted signaling; KEGG: hsa04350; PMID 26893264)
23. GDF6 -> BMPR1B+ACVR2B (secreted signaling; KEGG: hsa04350; PMID 26893264)
24. GDF6 -> BMPR1B+BMPR2 (secreted signaling; KEGG: hsa04350; PMID 26893264)
25. GDF7 -> BMPR1A+ACVR2A (secreted signaling; KEGG: hsa04350; PMID 26893264)
26. GDF7 -> BMPR1A+ACVR2B (secreted signaling; KEGG: hsa04350; PMID 26893264)
27. GDF7 -> BMPR1A+BMPR2 (secreted signaling; KEGG: hsa04350; PMID 26893264)
28. GDF7 -> BMPR1B+ACVR2A (secreted signaling; KEGG: hsa04350; PMID 26893264)
29. GDF7 -> BMPR1B+ACVR2B (secreted signaling; KEGG: hsa04350; PMID 26893264)
30. GDF7 -> BMPR1B+BMPR2 (secreted signaling; KEGG: hsa04350; PMID 26893264)
31. BMP15 -> BMPR1B+BMPR2 (secreted signaling; KEGG: hsa04350; PMID 26893264)
32. BMP5 -> ACVR1+ACVR2A (secreted signaling; KEGG: hsa04350; PMID 26893264)
33. BMP5 -> ACVR1+ACVR2B (secreted signaling; KEGG: hsa04350; PMID 26893264)
34. BMP5 -> ACVR1+BMPR2 (secreted signaling; KEGG: hsa04350; PMID 26893264)
35. BMP5 -> BMPR1A+ACVR2A (secreted signaling; KEGG: hsa04350; PMID 26893264)
36. BMP5 -> BMPR1A+ACVR2B (secreted signaling; KEGG: hsa04350; PMID 26893264)
37. BMP5 -> BMPR1A+BMPR2 (secreted signaling; KEGG: hsa04350; PMID 26893264)
38. BMP5 -> BMPR1B+ACVR2A (secreted signaling; KEGG: hsa04350; PMID 26893264)
39. BMP5 -> BMPR1B+ACVR2B (secreted signaling; KEGG: hsa04350; PMID 26893264)
40. BMP5 -> BMPR1B+BMPR2 (secreted signaling; KEGG: hsa04350; PMID 26893264)
41. BMP6 -> ACVR1+ACVR2A (secreted signaling; KEGG: hsa04350; PMID 26893264)
42. BMP6 -> ACVR1+ACVR2B (secreted signaling; KEGG: hsa04350; PMID 26893264)
43. BMP6 -> ACVR1+BMPR2 (secreted signaling; KEGG: hsa04350; PMID 26893264)
44. BMP6 -> BMPR1A+ACVR2A (secreted signaling; KEGG: hsa04350; PMID 26893264)
45. BMP6 -> BMPR1A+ACVR2B (secreted signaling; KEGG: hsa04350; PMID 26893264)
46. BMP6 -> BMPR1A+BMPR2 (secreted signaling; KEGG: hsa04350; PMID 26893264)
47. BMP6 -> BMPR1B+ACVR2A (secreted signaling; KEGG: hsa04350; PMID 26893264)
48. BMP6 -> BMPR1B+ACVR2B (secreted signaling; KEGG: hsa04350; PMID 26893264)
49. BMP6 -> BMPR1B+BMPR2 (secreted signaling; KEGG: hsa04350; PMID 26893264)
50. BMP7 -> ACVR1+ACVR2A (secreted signaling; KEGG: hsa04350; PMID 26893264)
51. BMP7 -> ACVR1+ACVR2B (secreted signaling; KEGG: hsa04350; PMID 26893264)
52. BMP7 -> ACVR1+BMPR2 (secreted signaling; KEGG: hsa04350; PMID 26893264)
53. BMP7 -> BMPR1A+ACVR2A (secreted signaling; KEGG: hsa04350; PMID 26893264)
54. BMP7 -> BMPR1A+ACVR2B (secreted signaling; KEGG: hsa04350; PMID 26893264)
55. BMP7 -> BMPR1A+BMPR2 (secreted signaling; KEGG: hsa04350; PMID 26893264)
56. BMP7 -> BMPR1B+ACVR2A (secreted signaling; KEGG: hsa04350; PMID 26893264)
57. BMP7 -> BMPR1B+ACVR2B (secreted signaling; KEGG: hsa04350; PMID 26893264)
58. BMP7 -> BMPR1B+BMPR2 (secreted signaling; KEGG: hsa04350; PMID 26893264)
59. BMP8A -> ACVR1+ACVR2A (secreted signaling; KEGG: hsa04350; PMID 26893264)
60. BMP8A -> ACVR1+ACVR2B (secreted signaling; KEGG: hsa04350; PMID 26893264)
61. BMP8A -> ACVR1+BMPR2 (secreted signaling; KEGG: hsa04350; PMID 26893264)
62. BMP8A -> BMPR1A+ACVR2A (secreted signaling; KEGG: hsa04350; PMID 26893264)
63. BMP8A -> BMPR1A+ACVR2B (secreted signaling; KEGG: hsa04350; PMID 26893264)
64. BMP8A -> BMPR1A+BMPR2 (secreted signaling; KEGG: hsa04350; PMID 26893264)
65. BMP8A -> BMPR1B+ACVR2A (secreted signaling; KEGG: hsa04350; PMID 26893264)
66. BMP8A -> BMPR1B+ACVR2B (secreted signaling; KEGG: hsa04350; PMID 26893264)
67. BMP8A -> BMPR1B+BMPR2 (secreted signaling; KEGG: hsa04350; PMID 26893264)
68. BMP8B -> ACVR1+ACVR2A (secreted signaling; KEGG: hsa04350; PMID 26893264)
69. BMP8B -> ACVR1+ACVR2B (secreted signaling; KEGG: hsa04350; PMID 26893264)
70. BMP8B -> ACVR1+BMPR2 (secreted signaling; KEGG: hsa04350; PMID 26893264)
71. BMP8B -> BMPR1A+ACVR2A (secreted signaling; KEGG: hsa04350; PMID 26893264)
72. BMP8B -> BMPR1A+ACVR2B (secreted signaling; KEGG: hsa04350; PMID 26893264)
73. BMP8B -> BMPR1A+BMPR2 (secreted signaling; KEGG: hsa04350; PMID 26893264)
74. BMP8B -> BMPR1B+ACVR2A (secreted signaling; KEGG: hsa04350; PMID 26893264)
75. BMP8B -> BMPR1B+ACVR2B (secreted signaling; KEGG: hsa04350; PMID 26893264)
76. BMP8B -> BMPR1B+BMPR2 (secreted signaling; KEGG: hsa04350; PMID 26893264)

Soluble antagonists: BMP3, CHRD, GREM1, GREM2, LEFTY1, LEFTY2, NBL1, NOG
Co-inhibitory receptors: BAMBI
Ligand-side genes: BMP15 (Bone morphogenetic protein 15); BMP2 (Bone morphogenetic protein 2); BMP4 (Bone morphogenetic protein 4); BMP5 (Bone morphogenetic protein 5); BMP6 (Bone morphogenetic protein 6); BMP7 (Bone morphogenetic protein 7); BMP8A (Bone morphogenetic protein 8A); BMP8B (Bone morphogenetic protein 8B); GDF5 (Growth/differentiation factor 5); GDF6 (Growth/differentiation factor 6); GDF7 (Growth/differentiation factor 7)
Receptor genes: ACVR1 (Activin receptor type-1); ACVR2A (Activin receptor type-2A); ACVR2B (Activin receptor type-2B); BMPR1A (Bone morphogenetic protein receptor type-1A); BMPR1B (Bone morphogenetic protein receptor type-1B); BMPR2 (Bone morphogenetic protein receptor type-2)

Signalling family: BMP signalling